One subsystem of iND750, a genome-scale metabolic model of Saccharomyces cerevisiae S288C: 24 reactions and 15 genes.

reaction | equation | compartment | EC | gene rule | PMID
2 aceto 2 hydroxybutanoate synthase  mitochondrial | 2-Oxobutanoate + H+ + Pyruvate → (S)-2-Aceto-2-hydroxybutanoate + CO2 | mitochondria | 2.2.1.6 | ILV6 [YCL009C] and ILV2 [YMR108W] | -
Ketol acid reductoisomerase  2 Aceto 2 hydroxybutanoate   mitochondrial | (S)-2-Aceto-2-hydroxybutanoate + H+ + Nicotinamide adenine dinucleotide phosphate - reduced → (R)-2,3-Dihydroxy-3-methylpentanoate + Nicotinamide adenine dinucleotide phosphate | mitochondria | 1.1.1.86 | ILV5 [YLR355C] | -
Dihydroxy acid dehydratase  2 3 dihydroxy 3 methylpentanoate   mitochondrial | (R)-2,3-Dihydroxy-3-methylpentanoate → (S)-3-Methyl-2-oxopentanoate + H2O | mitochondria | 4.2.1.9 | ILV3 [YJR016C] | -
Isoleucine transaminase  mitochondrial | 2-Oxoglutarate + L-Isoleucine ⇌ (S)-3-Methyl-2-oxopentanoate + L-Glutamate | mitochondria | 2.6.1.42 | BAT1 [YHR208W] | -
Leucine transaminase  mitochondrial | 2-Oxoglutarate + L-Leucine ⇌ 4-Methyl-2-oxopentanoate + L-Glutamate | mitochondria | 2.6.1.42, 2.6.1.6, 2.6.1.67 | BAT1 [YHR208W] | -
Acetolactate synthase  mitochondrial | H+ + 2 Pyruvate → (S)-2-Acetolactate + CO2 | mitochondria | 2.2.1.6 | ILV6 [YCL009C] and ILV2 [YMR108W] | -
Acetohydroxy acid isomeroreductase  mitochondrial | (S)-2-Acetolactate + H+ + Nicotinamide adenine dinucleotide phosphate - reduced → (R)-2,3-Dihydroxy-3-methylbutanoate + Nicotinamide adenine dinucleotide phosphate | mitochondria | 1.1.1.86, 1.1.1.383 | ILV5 [YLR355C] | -
Dihydroxy acid dehydratase  2 3 dihydroxy 3 methylbutanoate   mitochondrial | (R)-2,3-Dihydroxy-3-methylbutanoate → 3-Methyl-2-oxobutanoate + H2O | mitochondria | 4.2.1.9 | ILV3 [YJR016C] | -
2 isopropylmalate synthase  mitochondrial | 3-Methyl-2-oxobutanoate + Acetyl-CoA + H2O → 3-Carboxy-3-hydroxy-4-methylpentanoate + Coenzyme A + H+ | mitochondria | 2.3.3.13 | LEU4 [YNL104C] | -
3-isopropylmalate dehydrogenase | 3-Carboxy-2-hydroxy-4-methylpentanoate + Nicotinamide adenine dinucleotide → 3-Carboxy-4-methyl-2-oxopentanoate + H+ + Nicotinamide adenine dinucleotide - reduced | cytosol | 1.1.1.85 | LEU2 [YCL018W] | -
2-Oxo-4-methyl-3-carboxypentanoate decarboxylation | 3-Carboxy-4-methyl-2-oxopentanoate + H+ → 4-Methyl-2-oxopentanoate + CO2 | cytosol | 1.1.1.85 | BAT2 [YJR148W] | -
Leucine transaminase | 2-Oxoglutarate + L-Leucine ⇌ 4-Methyl-2-oxopentanoate + L-Glutamate | cytosol | 2.6.1.42, 2.6.1.6, 2.6.1.67 | BAT2 [YJR148W] | -
Isoleucine transaminase | 2-Oxoglutarate + L-Isoleucine ⇌ (S)-3-Methyl-2-oxopentanoate + L-Glutamate | cytosol | 2.6.1.42 | BAT2 [YJR148W] | -
Valine transaminase | 2-Oxoglutarate + L-Valine ⇌ 3-Methyl-2-oxobutanoate + L-Glutamate | cytosol | 2.6.1.42, 2.6.1.6 | BAT2 [YJR148W] | -
2-isopropylmalate synthase | 3-Methyl-2-oxobutanoate + Acetyl-CoA + H2O → 3-Carboxy-3-hydroxy-4-methylpentanoate + Coenzyme A + H+ | cytosol | 2.3.3.13 | LEU9 [YOR108W] or LEU4 [YNL104C] | -
2-isopropylmalate hydratase | 2-Isopropylmaleate + H2O ⇌ 3-Carboxy-3-hydroxy-4-methylpentanoate | cytosol | 4.2.1.33 | LEU1 [YGL009C] | -
3-isopropylmalate dehydratase | 3-Carboxy-2-hydroxy-4-methylpentanoate ⇌ 2-Isopropylmaleate + H2O | cytosol | 4.2.1.33 | LEU1 [YGL009C] | -
Leucyl-tRNA synthetase | ATP + L-Leucine + TRNA(Leu) → AMP + L-Leucyl-tRNA(Leu) + Diphosphate | cytosol | 6.1.1.4 | CDC60 [YPL160W] | -
Leucyl tRNA synthetase  mitochondrial | ATP + L-Leucine + TRNA(Leu) → AMP + L-Leucyl-tRNA(Leu) + Diphosphate | mitochondria | 6.1.1.4 | NAM2 [YLR382C] | -
2 oxo 4 methyl 3 carboxypentanoate decarboxylation | 3-Carboxy-4-methyl-2-oxopentanoate + H+ → 4-Methyl-2-oxopentanoate + CO2 | mitochondria | 1.1.1.85 | BAT1 [YHR208W] | -
Isoleucyl-tRNA synthetase | ATP + L-Isoleucine + TRNA(Ile) → AMP + L-Isoleucyl-tRNA(Ile) + Diphosphate | cytosol | 6.1.1.5 | ILS1 [YBL076C] | -
Isoleucyl tRNA synthetase  mitochondrial | ATP + L-Isoleucine + TRNA(Ile) → AMP + L-Isoleucyl-tRNA(Ile) + Diphosphate | mitochondria | 6.1.1.5 | ISM1 [YPL040C] | -
Valyl-tRNA synthetase | ATP + TRNA(Val) + L-Valine → AMP + Diphosphate + L-Valyl-tRNA(Val) | cytosol | 6.1.1.9 | VAS1 [YGR094W] | -
Valyl tRNA synthetase  mitochondrial | ATP + TRNA(Val) + L-Valine → AMP + Diphosphate + L-Valyl-tRNA(Val) | mitochondria | 6.1.1.9 | VAS1 [YGR094W] | -

Subsystem: Valine, Leucine, and Isoleucine Metabolism